N-Acetylindoxyl
KEGG compound C02298
Also called: Acetylindoxyl

## Properties
* Formula: C10H9NO2
* Exact mass: 175.0633
* Mol weight: 175.18

## Reactions
* N-Acetylisatin <=> N-Acetylindoxyl + Oxygen (R03873, EC 1.7.3.2)
* N-Acetylindoxyl <=> Indoxyl (R03911)

## Pathways
* Tryptophan metabolism (map00380)

## Cross-references
* PubChem: 5353
* ChEBI: 15363
* J-GLOBAL: J2.368.985E
